Relations of Homo sapiens 2'-deoxycytidine in Recon X, through Pathway Commons
Pathway Commons derived these pairs by rule from the database's reactions. Any PMIDs belong to those reactions, and may not test the pair.

2'-deoxycytidine is produced from 2'-deoxycytosine 5'-monophosphate(2-) [PMID 265735, 2344353, 9342341, 9428647, 10364222, 10387103 and 6 more]; UDP(3-) [PMID 9342341, 10387103, 12535661].
2'-deoxycytidine is used to produce 2'-deoxycytosine 5'-monophosphate(2-) [PMID 213049, 265735, 1063125, 1406603, 1597187, 1657002 and 16 more]; 2'-deoxyuridine [PMID 7923172, 8001985, 8422236, 14744791, 15087440, 15689149]; UDP(3-) [PMID 9342341, 10387103, 12535661]; ammonium [PMID 7923172, 8001985, 8422236, 14744791, 15087440, 15689149].
2'-deoxycytidine reacts with UTP(4-) [PMID 9342341, 10387103, 12535661].